CHCHD3: innate immunity interactions
Curated in InnateDB. Organism: Homo sapiens.

RNF2 (RING1B) physically associates with CHCHD3 (physical association). anti bait coimmunoprecipitation, epithelial cell, prostate gland, PMID 24457600